SynGO synapse annotation of Lpar1
Organism: Rattus norvegicus
Type: Gene Ontology causal activity model
Rationale: Fig.3: "Presynaptic LPA signaling induces excitatory STD" Fig.4: "LPA modulates AMPAR-mediated neurotransmission via LPA1/Gαi/o-PLC" Fig.5: "LPA rearranges SVs at excitatory boutons in a MLCK-dependent manner." 9/7/2018 Pim: The authors show that LPA modulates the presynaptic RRP of glutamatergic SVs, that LPA1 is located in the presynaptic compartment, and that KD of LPA1 to a large extent supresses the LPA effect on glutamatergic SVs.. Experimental description: - "Multiple immunolabeling confocal images of the HN from P7 rats showing a close relationship between LPA1-ir patches and structures expressing the nonphosphorylated form of neurofilament H"
Gene products: Lpar1

Annotated activities:
1. activity of Lpar1 [RNAi, cell fractionation, confocal microscopy, patch-clamp recording, pharmacological assay, qualitative western immunoblotting: PMID 25996636]
   part of: regulation of synaptic vesicle cycle (occurs in glutamatergic synapse (part of medulla oblongata)) [PMID 25996636]